SENP7
Organism: Homo sapiens
Identifier: Q9BQF6
Protein name: Sentrin-specific protease 7

Regulation collected from pathway and interaction resources:
E2F4 (Transcription factor E2F4) regulates transcription of SENP7 [HTRIdb; PMID 17531812]
Binding partners, no direction known: CBX5 [HINT, IntAct; PMID 20562864, 24018422]

Intercellular roles and location: intracellular, receptor